Organism: Arabidopsis thaliana (Mouse-ear cress)

Member: Lycopene epsilon cyclase, chloroplastic, gene LUT2 (At5g57030), UniProt Q38932, EC 5.5.1.18
  a carotenoid psi-end derivative = a carotenoid epsilon-end derivative [RHEA:55616] PMID:11226339, PMID:8837512
  Location: Plastid, chloroplast membrane; Multi-pass membrane protein
  Function: Involved in carotenoid biosynthesis. Catalyzes the single epsilon-cyclization reaction which converts lycopene to delta-carotene and neurosporene to alpha-zeacarotene (PubMed:11226339, PubMed:8837512). Required for lutein biosynthesis (PubMed:9789087).
  Evidence for the pathway: curator inference

Pathway: alpha-zeacarotene biosynthesis (carotenoid biosynthesis) in Arabidopsis thaliana (Mouse-ear cress).
